Polypeptide chain elongation in Cupriavidus taiwanensis (strain DSM 17343 / BCRC 17206 / CCUG 44338 / CIP 107171 / LMG 19424 / R1) (Ralstonia taiwanensis (strain LMG 19424))

Class: Protein biosynthesis

Member: Elongation factor P, gene efp (RALTA_A2050), UniProt B3R1Z3
  Location: Cytoplasm
  Function: Involved in peptide bond synthesis. Stimulates efficient translation and peptide-bond synthesis on native or reconstituted 70S ribosomes in vitro. Probably functions indirectly by altering the affinity of the ribosome for aminoacyl-tRNA, thus increasing their reactivity as acceptors for peptidyl transferase.
  Evidence for the pathway: by sequence model
